Organism: Methanobrevibacter smithii (strain ATCC 35061 / DSM 861 / OCM 144 / PS)

Sub-pathway: L-isoleucine from 2-oxobutanoate
Step 2 of 4: Ketol-acid reductoisomerase (NADP(+)), gene ilvC (Msm_1222), UniProt A5UMJ9, EC 1.1.1.86
  (2R)-2,3-dihydroxy-3-methylbutanoate + NADP(+) = (2S)-2-acetolactate + NADPH + H(+) [RHEA:22068]
  (2R,3R)-2,3-dihydroxy-3-methylpentanoate + NADP(+) = (S)-2-ethyl-2-hydroxy-3-oxobutanoate + NADPH + H(+) [RHEA:13493]
  Cofactors: Mg(2+)
  Function: Involved in the biosynthesis of branched-chain amino acids (BCAA). Catalyzes an alkyl-migration followed by a ketol-acid reduction of (S)-2-acetolactate (S2AL) to yield (R)-2,3-dihydroxy-isovalerate. In the isomerase reaction, S2AL is rearranged via a Mg-dependent methyl migration to produce 3-hydroxy-3-methyl-2-ketobutyrate (HMKB). In the reductase reaction, this 2-ketoacid undergoes a metal-dependent reduction by NADPH to yield (R)-2,3-dihydroxy-isovalerate.
  Evidence for the pathway: by sequence model
Step 3 of 4: Dihydroxy-acid dehydratase, gene ilvD (Msm_1237), UniProt A5UML4, EC 4.2.1.9
  (2R)-2,3-dihydroxy-3-methylbutanoate => 3-methyl-2-oxobutanoate + H2O [RHEA:24809]
  (2R,3R)-2,3-dihydroxy-3-methylpentanoate => (S)-3-methyl-2-oxopentanoate + H2O [RHEA:27694]
  Cofactors: [2Fe-2S] cluster, Mg(2+)
  Evidence for the pathway: by sequence model

Pathway: L-isoleucine biosynthesis (amino-acid biosynthesis) in Methanobrevibacter smithii (strain ATCC 35061 / DSM 861 / OCM 144 / PS).
